Abcc9 (MGI:MGI:1352630)
Organism: Mus musculus
Type: Gene Ontology causal activity model

Annotated activities:
- Abcc9 acts causally upstream of or within defense response to virus [PMID 18026101]
Other statements:
- Abcc9 (contributes to potassium channel activity) [PMID 20656890]
- Abcc9 (located in plasma membrane) [PMID 16085792]
- Abcc9 (located in sarcolemma (part of cardiac muscle cell)) [PMID 20656890]
- Abcc9 (located in sarcomere) [PMID 16085792]